α-amyrin biosynthesis

Organisms with evidence: Arabidopsis thaliana
Source: PlantCyc 17.0

Steps:
1. (3S)-2,3-epoxy-2,3-dihydrosqualene => α-amyrin (EC 5.4.99.40; RXN-8434)
   enzyme: triterpene synthase [Kandelia candel], encoded by KcMS; evidence: PMID 17078982. Note: A cDNA clone was isolated from the roots of K. candel. The cDNA was expressed in a lanosterol synthase deficient yeast. The deduced amino acid sequence showed 79% homology to a lupeol synthase from Ricinus communis suggesting it to be a lupeol synthase of K. candel. GC-MS analysis showed that the transformant accumulated a mixture of lupeol, β-amyrin and α-amyrin in a 2:1:1 ratio, indicating that KcMS encodes a multifunctional tripterpene synthase
   enzyme: beta-amyrin synthase [Arabidopsis thaliana], encoded by AT1G78955
   enzyme: α-amyrin synthase [Catharanthus roseus], encoded by AS; evidence: PMID 22837051, 18326827, 22652241. Note: Using a EST library generated from a Catharanthus roseus leaf epidermome the cDNA encoding for a putative mixed α/β-amyrin synthase (AS) was identified, recombinant expressed in yeast and functionally characterized. It could be demonstrated in vitro and in vivo experiments where AS was co-expressed with the corresponding 28-monoxygenase in yeast that AS catalyzed the formation of both α-amyrin and β-amyrin from (3S)-2,3-epoxy-2,3-dihydrosqualene in a ratio of 2.5 : 1. This mixed AS allows to operate in two triterpenoid pathways, i.e. ursolate biosynthesis and oleanolate biosynthesis which final products (ursolate, oleanolate) have been shown to accumulate in the epidermis of leaves of Catharanthus. The expression of the AS was highest in leaves and lower in stem and flowers but was not expressed in roots [PMID 22837051, 22652241]. The AS was identified, expressed in yeast and functionally characterized by another group which corroborated the major findings above but designated AS as a more α-amyrin synthase because the ratio they found in their experiments between α-amyrin and β-amyrin was 5 : 1.
   enzyme: α-amyrin synthase [Arabidopsis thaliana], encoded by LUP2 (AT1G78960); evidence: PMID 11247608, 9883589. Note: The cDNA encoding the protein (AtLUP2) that catalyzes the formation of pentacyclic triterpenoids such as α- and β-amyrin and lupeol has been isolated from Arabidopsis thaliana. The protein was recombinant expressed in yeast and its molecular function classified as a β-amyrin synthase. The recombinant protein formed 85% α- and β-amyrin with β-amyrin being the predominant product and 15% lupeol. It has been concluded that AtLUP2 is more involved in the formation of β-amyrin than in other triterpenoids such as lupeol which biosynthesis (lupeol biosynthesis) is catalyzed by AtLUP1.
   enzyme: α-amyrin synthase [Solanum lycopersicum], encoded by TTS2; evidence: PMID 21059824. Note: Tomatoes accumulate δ-amyrin in their fruit cuticular wax. TTS2 is a member of the oxidosqualene cyclase family of enzymes that produces this triterpene as well as several other triterpenes in smaller amounts. When expressed in yeast, it produces 48% δ-amyrin, 13% β-amyrin, 18% α-amyrin, and 3% to 7% each of multiflorenol, taraxasterol, and Ψ-taraxasterol, plus one unidentified triterpene alcohol isomer. Overexpression of TTS2 in tomato similarly supports its role in δ-, β-, and α-amyrin biosynthesis. TTS2 transcripts are expressed in the epidermis of the tomato fruit consistent with its proposed in vivo function.

Genes (5): KcMS, AT1G78955, AS, LUP2, TTS2

Identifier: PWY-5377
Pathway class: Triterpenoid Biosynthesis
Linked pathways: (3S)-2,3-epoxy-2,3-dihydrosqualene -> phytosterol biosynthesis (plants)
References: PMID 11247608

Summary:
Thousands of nonsteroidal triterpenes have been identified, though functions for specific compounds remain to be determined. The triterpene α-amyrin is synthesized from oxidosqualene by a multifunctional 2,3-oxidosqualene-triterpene cyclase, β-amyrin synthase. This enzyme catalyzes the cyclization, rearrangement and deprotonation of oxidosqualene to simultaneously form the triterpene compounds α-amyrin, β-amyrin, and lupeol[PMID 11247608].
